# (4R,6R)-cis-Carveol <=> (-)-Carvone
KEGG reaction R06374

## Equation
(4R,6R)-cis-Carveol <=> (-)-Carvone

## Compounds
(-)-Carvone (C01767, C10H14O)
(4R,6R)-cis-Carveol (C11395, C10H16O)

## Substrate-product pairs
(-)-Carvone / (4R,6R)-cis-Carveol (RC00850)

## Pathways
Limonene degradation (map00903)

## Comment
unclear reaction, carveol dehydrogenase
